Regulon: EFG1 regulon (part 8 of 9)
Species: Candida albicans SC5314
Database: YEASTRACT+
Systematic name: CR_07890W_A
Product: KilA-N domain-containing central transcriptional regulator EFG1
Targets: 6173 genes: 676 with DNA binding evidence, 6166 with expression evidence, 669 with both
Sign: positive means that the factor raises the gene's expression

CR_03640C_A, CR_03690W_A, CR_03730C_A, CR_03860C_A, CR_03870W_A, SEC63, CR_04120C_A, CR_04140W_A, CR_04170W_A, CR_04280C_A, CR_04300W_A, CR_04390C_A, CR_04490C_A, CR_04560C_A, CR_04650W_A, CR_04680C_A, CR_04730W_A, CR_04760C_A, CR_04770C_A, CR_05200C_A, CR_05450C_A, CR_05540C_A, MDM36, CR_05880W_A, VPS75,
CR_05970C_A, CR_05980W_A, CR_06010W_A, CR_06070W_A, CR_06170W_A, CR_06270W_A, HRD1, CR_06500C_A, CR_06510W_A, CR_06530W_A, YBH3, CR_06570C_A, ICE2, CR_06650C_A, CR_06850C_A, CR_07020W_A, CR_07140C_A, CR_07190W_A, CR_07220C_A, CR_07320C_A, CR_07350W_A, CR_07500W_A, CR_07920W_A, CR_08290W_A, CR_08300C_A,
CR_08350W_A, CR_08400C_A, CR_08430W_A, CR_08450C_A, CR_08480C_A, CR_08500W_A, CR_08550W_A, UBC9, CR_08610W_A, CR_08640C_A, CR_08710W_A, CR_08900C_A, CR_09140C_A, CR_09150W_A, CR_09230C_A, CR_09240C_A, CR_09330C_A, UBC7, CR_09440C_A, CR_09460C_A, STU2, CR_09530C_A, CR_09560C_A, CR_09570W_A, CR_09580C_A,
CR_09590W_A, CR_09620C_A, CR_09700W_A, CR_09750C_A, CR_09930W_A, CR_10020C_A, CR_10060W_A, CR_10140W_A, CR_10290C_A, CR_10500C_A, CR_10600C_A, CR_10610C_A, BPL1, CR_10730C_A, CR_10770W_A, CR_10800C_A, CR_10810C_A, SMD1, CSA1, CSH3, CSP2, CSP37, CTA3, CTA6, CTA9,
CTM1, CTN3, CTR1, CTR2, CUE5, CUP1, CUP5, CUP9, CWH43, CYB5, CYP1, CYP5, CYS4, CZF1, DAP1, DBF4, DBP5, DCK1, DDI1, DDR48, DED81, DEF1, DFG16, DFI1, DIP5,
DJP1, DOA1, DOG1, DPB4, DPM1, DPM2, DPM3, DPP2, DPP3, DPS1-1, DRG1, DTD2, DUG3, DUT1, DYN1, EAP1, ECE1, ECM21, ECM29, ECM33, ECM331, ECM39, ECM4, EFB1, EFG1,
EFT2, EGD2, EHD3, EIF4E, EMC9, EMP24, EMP70, END3, ENT3, ERF1, ERG1, ERG10, ERG11, ERG12, ERG13, ERG2, ERG24, ERG25, ERG251, ERG26, ERG27, ERG28, ERG3, ERG4, ERG5,
ERG6, ERG7, ERG8, ERG9, ERO1, ERP5, ERV1, ERV25, ETR1, EXG2, EXO70, FAS1, FAS2, FAV1, FAV2, FCY2, FEN12, FET31, FET34, FET99, FGR3, FGR38, FGR44, FGR51, FKH2,
FMP27, FRE30, FRE7, FRP1, FRP2, FRP3, FRS1, FRS2, FTH1, FTR1, FTR2, FUM11, FUN12, FUR1, FZO1, GAC2, GAD1, GAL1, GAL10, GAL102, GAL4, GAL7, GAP4, GAR1, GCA1,
GCA2, GCD11, GCD6, GCN1, GCV2, GCY1, GDB1, GDH2, GDI1, GEA2, GEF2, GFA1, GGA2, GIM5, GLC3, GLC7, GLG2, GLK1, GLK4, GLN3, GLO3, GLR1, GLX3, GND1, GNP1,
GPA2, GPH1, GPI7, GPI8, GPM1, GPR1, GPX1, GPX2, GPX3, GRE2, GRE3, GRP2, GRS1, GRX3, GSC1, GSP1, GST2, GSY1, GTR1, GUA1, GUS1, GUT2, GVP36, GWT1, GYP1,
GYP2, GYP5, HAS1, HAT2, HCH1, HEM13, HEM14, HEM15, HET1, HEX3, HGC1, HGT1, HGT12, HGT17, HGT18, HGT19, HGT2, HGT6, HGT7, HGT8, HHT1, HIP1, HIS1, HLJ1, HMG1,
HMT1, HOC1, HOG1, HOL2, HSE1, HSK3, HSM3, HSP104, HSP12, HSP21, HSP60, HSP78, HTA2, HTS1, HWP1, HXK2, HXT5, HYM1, HYR1, HYR3, HYS2, IAH1, IDH1, IDH2, IDI1,
IDP2, IFA21, IFE2, IFF11, IFF3, IFF5, IFF9, IHD1, IHD2, ILS1, IPK1, IPP1, IQG1, IRE1, IRO1, ISN1, IST2, KAP120, KAR9, KEL1, KEX2, KGD1, KGD2, KIC1, KIN2,
KIN3, KIP1, KIP4, KIS2, KRE9, KRS1, KSR1, LAB5, LAG1, LAP3, LAP41, LCB2, LEU2, LMO1, LPI9, LRO1, LSC1, LSC2, LSP1, LTE1, LYS1, MAE1, MAF1, MAL2, MAL31,
MCA1, MCD1, MCD4, MCM1, MCR1, MSC7, MDG1, MDH1, MDH1-1, MDH1-3, MDL1, MED15, MED17, MES1, MET28, MET8, MFALPHA, MGE1, MHP1, MIR1, MKC1, MKK2, MLC1, MLT1, MNL1,
MNN1, MNN12, MNN15, MNN21, MNN22, MNN24, MNN9, MNR2, MNT1, MNT2, MNT4, MP65, MPH1, MPP10, C5_01700W_A, MPT5, MRF1, MRP17, MRP2, MRP8, MRPL10, MRPL19, MRPL27, MRPL8, MRS4,
MSB2, MSH2, MSH6, MSI3, MSM1, MSN5, MSO1, MSS4, MSS51, MTLALPHA2, MTM1, MTS1, MUM2, MVD, MYO1, MYO2, NAG6, NAT2, NAT4, NCE102, NCP1, NCR1, NDE1, NDH51, NIF3,
NIP1, NMT1, NOC2, NOG1, NOP10, NPR1, NRM1, NSP1, NTF2, NUP159, NUP49, NUP82, OBPA, OBPALPHA, OLE2, OPT4, OPT6, ORC3, OSM1, OXR1, PAM16, PAN6, PAP1, PBS2, PCK1,
PCL1, PCT1, PDB1, PDC11, PDR17, PDR6, PDS5, PDX1, PDX3, PEP8, PET9, PEX14, PEX19, PEX4, PEX5, PEX8, PFY1, PGA10, PGA13, PGA14, PGA18, PGA23, PGA28, PGA33, PGA4,
PGA43, PGA44, PGA46, PGA53, PGA54, PGA56, PGA59, PGA6, PGA61, PGA62, PGA63, PGA7, PGI1, PGK1, PGM2, PHB2, PHHB, PHM7, PHO13, PHO88, PHR1, PHR2, PHR3, PIKA, PIKALPHA,
PIL1, PIN3, PKH2, PLB2, PLB3, PLB5, PLD1, PMI1, PMM1, PMS1, PMT4, PMT6, POL1, POL93, POR1, POS5, PPH21, PPT1, PR26, PRA1, PRC2, PRE1, PRE10, PRE2, PRE3,
PRE6, PRE8, PRE9, PRI2, PRO2, PRP13, PSD1, PSD2, PSF1, PSP1, PST1, PST2, PTC4, PTC5, PTC6, PTC8, PTP1, PTP3, PUP2, PUP3, PWP1, PWP2, PXA1, RAC1, RAD3,
RAD50, RAD51, RAD57, RAS1, RAS2, RAX1, RAX2, RBP1, RBT1, RBT4, RBT5, RCA1, RFC3, RCT1, RDH54, RDI1, REV3, RFA1, RFA2, RFC2, RFC4, RFC5, RFX2, RGA2, RGD1,
RGD3, RHD2, RHO1, RHO2, RHO3, RIB1, RIB3, RIB4, RIB5, RIM11, RIM15, RIM21, RLM1, RNH1, RNR1, ROM2, ROT2, RPA135, RPA190, RPL10, RPL10A, RPL11, RPL13, RPL14, RPL15A,
RPL16A, RPL17B, RPL18, RPL19A, RPL2, RPL20B, RPL21A, RPL23A, RPL24A, RPL25, RPL27A, RPL28, RPL29, RPL3, RPL30, RPL32, RPL35, RPL37B, RPL38, RPL39, RPL42, RPL43A, RPL4B, RPL5, RPL6,
RPL8B, RPL9B, RPN2, RPN3, RPN5, RPN6, RPN7, RPP0, RPP1A, RPP1B, RPR2, RPS1, RPS10, RPS12, RPS13, RPS15, RPS16A, RPS17B, RPS18, RPS20, RPS21, RPS21B, RPS22A, RPS24, RPS25B,
RPS26A, RPS28B, RPS30, RPS42, RPS4A, RPS5, RPS6A, RPS7A, RPS8A, RPS9B, RPT1, RPT4, RPT6, RSN1, RSP5, RSR1, RTA4, RTS1, RVB2, RVS161, SAC1, SAC6, SAC7, SAH1, SAM2,
SAM51, SAP2, SAP4, SAP5, SAP6, SAR1, SCL1, SCO1, SCS7, SCT1, SCT2, SDH12, SDS24, SEC1, SEC12, SEC13, SEC15, SEC18, SEC2, SEC21, SEC23, SEC24, SEC3, SEC34, SEC4,
SEC61, SEC62, SEC65, SEN1, SEP7, SES1, SET3, SFH5, SFL2, SFT1, SGA1, SGO1, SGS1, SGT2, SHA3, SHE3, SHM1, SHM2, SHP1, SIK1, SIS1, SIT4, SIZ1, SLA1, SLD1,
KER1, SMC1, SMI1, SNF1, SNF7, SNG3, SNG4, SNL1, SNZ1, SOD3, SOD4, SOD5, SOL3, SPA2, SPC3, SPE3, SPF1, SPL1, SPO7, SPT14, SPT23, SRB1, SRP54, SRR1, SRT1,
SSB1, SSC1, SSD1, SSH1, SSK1, SSN8, SSO2, SSR1, SSZ1, STB5, STD1, STE11, STE24, STF2, STI1, SUB2, SUC1, SUI2, SUN41, SUP35, SUR2, SUR7, SUT1, SVF1, SWI4,
SYS1, TAL1, TCP1, TEC1, TEF1, TEF2, TEL1, TEN1, TERT, TFP1, TFS1, TGL99, THI13, THS1, TIF, TIF34, TIF35, TIF5, TIM10, TIM13, TIM22, TIM44, TIM50, TIM8, TIP120,
TIP20, TKL1, TLO34, TMA19, TOM40, TOM7, TOM70, TOS1, TOS4, TPD3, TPM2, TPS1, TPS2, TPS3, TRK1, TRM12, TRP1, TRP3, TRP99, TRR1, TRS20, TRY5, TSA1, TSA1B, TTR1,
TUB1, TUB2, TUB4, TUF1, TUS1, TYE7, TYR1, TYS1, UAP1, UBA1, UBA2, UBC15, UBI3, UBP6, UBR1, UCF1, UGA32, UGP1, UME6, UME7, URA2, URA3, URA4, URA6, USO6,
UTR2, VAC7, VAC8, VAM3, VAN1, VCX1, VID27, VMA11, VMA13, VMA2, VMA4, VMA5, VMA7, VPH2, VPS1, VPS16, VPS20, VPS27, VPS28, VPS70, VTC4, VTI1, WBP1, WH11, WOR3,
WOR4, WSC2, WSC4, XKS1, YAH1, YAK1, YBL053, YBN5, YCK2, YFH1, YHB1, YHB5, YHM1, YKE2, YKT6, YMC1, YME1, YML6, YNK1, YPT1, YPT31, YPT52, YPT7, YPT72, YRB1,
YSA1, YST1, YTH1, YVC1, ZCF1, ZCF10, ZCF23, ZCF27, ZCF39, ZCF7, ZDS1, ZFU2, ZNC1, ZPR1, ZSF1, ZUO1, ZWF1, tD(GUC)5, tE(UUC)1, tR(UCU)4

RNA-seq analysis - WT vs TF Deletion (indirect evidence; PMID 41170998). Strain SN250. Condition: RNA-seq was performed under hyphal-inducing conditions. Strains were grown overnight in YPD at 30°C, then subjected to hyphal induction in RPMI 1640 supplemented with 10% bovine calf serum (BCS) at 37°C for 4 h. TF Efg1 contains the mutation Efg1 associated to Deletion. Genes negatively regulated (1984):
AAH1, AAT22, ABP140, ACP1, ACP12, ADE2, ADE4, ADE6, ADE8, VIP1, AFT2, AHA1, AHR1, AIP2, ALA1, ALG1, ALG11, ALG2, ALG5, ALI1, ALP1, ANB1, APC1, APL2, APL4,
APN2, ARC40, ARF3, ARG11, ARG2, ARO10, ARO2, ARO3, ARO4, ARO7, ARP1, ARP9, ARV1, ASF1, ASG1, ASG7, ASK1, ASN1, ATP14, ATP18, ATP19, ATP20, ATP3, ATP4, ATP7,
ATX1, AXL2, BAT21, BAT22, BCK1, BMT1, BMT3, BNI4, BRF1, BRN1, BTS1, BUD16, BUD21, BUD22, BUD23, BUD31, BUD5, BUD7, BUR2, C1_00270W_A, C1_00450C_A, C1_00460W_A, C1_00470C_A, C1_00520W_A, C1_00540C_A,
C1_00700W_A, C1_00830W_A, C1_00920W_A, C1_00970W_A, C1_00980W_A, ORC6, C1_01080W_A, C1_01090C_A, C1_01150C_A, C1_01160C_A, C1_01190C_A, HOT1, C1_01530C_A, C1_01580W_A, C1_01680C_A, NRI2, C1_01820C_A, C1_01860W_A, C1_02020W_A, C1_02090C_A, C1_02100W_A, C1_02220C_A, C1_02290C_A, C1_02300W_A, C1_02310C_A,
C1_02330C_A, C1_02370C_A, C1_02380C_A, C1_02450C_A, C1_02490C_A, C1_02510W_A, C1_02720W_A, C1_02760W_A, C1_02830W_A, C1_02850W_A, C1_02900C_A, ATG17, C1_02970W_A, C1_03040W_A, C1_03180W_A, C1_03260W_A, C1_03280W_A, C1_03410W_A, C1_03540C_A, C1_03600W_A, C1_03630W_A, C1_03830C_A, C1_03840W_A, C1_03920C_A, NUE2,
C1_03940W_A, C1_03950C_A, C1_04030W_A, C1_04040C_A, C1_04150C_A, C1_04280C_A, C1_04370C_A, C1_04430C_A, C1_04440W_A, C1_04510W_A, C1_04530C_A, C1_04600C_A, NEO1, C1_04710C_A, C1_04780C_A, C1_04820C_A, C1_04840C_A, C1_04850C_A, C1_04860W_A, C1_04990C_A, C1_05100W_A, C1_05180C_A, C1_05190C_A, C1_05210C_A, C1_05220C_A,
C1_05230W_A, C1_05270C_A, C1_05280W_A, C1_05320C_A, C1_05330C_A, C1_05360C_A, C1_05380C_A, C1_05390C_A, C1_05420W_A, C1_05610W_A, C1_05650W_A, C1_05660C_A, C1_05720W_A, C1_05740C_A, RSC9, C1_05790W_A, C1_05800C_A, C1_05920W_A, C1_05980W_A, QCR10, C1_06070W_A, C1_06270W_A, C1_06340W_A, C1_06380C_A, C1_06420C_A,
C1_06440C_A, C1_06470W_A, C1_06480C_A, C1_06540C_A, C1_06590C_A, C1_06640C_A, KIN28, C1_06720C_A, C1_06750W_A, C1_06760C_A, C1_06770W_A, C1_06800W_A, C1_06910C_A, C1_07040C_A, C1_07050C_A, C1_07060C_A, C1_07090C_A, C1_07100C_A, C1_07130C_A, C1_07280C_A, C1_07390W_A, C1_07470C_A, C1_07490C_A, C1_07510W_A, C1_07570C_A,
C1_07610C_A, C1_07630W_A, C1_07660W_A, C1_07690C_A, C1_07790C_A, C1_07810C_A, C1_07920W_A, C1_07950C_A, C1_07960W_A, NUO4, C1_08080C_A, C1_08110W_A, SFH1, C1_08440C_A, C1_08520C_A, C1_08630W_A, PRP11, C1_08690W_A, C1_08710W_A, C1_08760W_A, C1_08830C_A, PPR13, C1_08920W_A, C1_08930C_A, C1_09040C_A,
C1_09280W_A, C1_09320C_A, C1_09330W_A, C1_09350W_A, C1_09390W_A, C1_09430W_A, C1_09470C_A, C1_09540W_A, C1_09570W_A, C1_09620C_A, RFA3, C1_09710C_A, C1_09750W_A, C1_09790C_A, C1_09810W_A, C1_09820C_A, C1_09840C_A, C1_10080W_A, C1_10200C_A, C1_10250C_A, C1_10330C_A, C1_10350C_A, C1_10410W_A, C1_10440W_A, C1_10470W_A,
C1_10560C_A, C1_10630C_A, C1_10690W_A, C1_10820C_A, C1_10880W_A, C1_10950C_A, C1_10960W_A, C1_10970W_A, C1_11000C_A, C1_11090C_A, C1_11100W_A, C1_11110C_A, C1_11160C_A, C1_11370C_A, C1_11410C_A, C1_11430W_A, C1_11560C_A, C1_11580W_A, C1_11740W_A, C1_11790W_A, C1_11880W_A, C1_11910W_A, C1_11970C_A, CWP419, C1_12000C_A,
C1_12060C_A, C1_12070C_A, C1_12110C_A, C1_12240C_A, C1_12280C_A, C1_12350W_A, C1_12430W_A, C1_12440W_A, C1_12610W_A, C1_12670C_A, C1_12680W_A, C1_12690C_A, C1_12760W_A, C1_12910W_A, C1_12950W_A, C1_13010W_A, C1_13030C_A, C1_13060C_A, C1_13270W_A, C1_13370W_A, C1_13380W_A, C1_13390W_A, C1_13490C_A, C1_13560W_A, C1_13720W_A,
C1_13820C_A, APL1, C1_14080W_A, C1_14090W_A, C1_14160W_A, RSC8, C1_14270W_A, AEP3, C2_00390C_A, C2_00400C_A, C2_00410C_A, C2_00590W_A, C2_00730C_A, C2_00790C_A, C2_00810C_A, C2_00820W_A, C2_00840W_A, C2_00860C_A, C2_00870W_A, C2_01030W_A, C2_01050W_A, C2_01060C_A, C2_01070W_A, C2_01160W_A, VPS54,
C2_01220W_A, C2_01230W_A, C2_01240C_A, C2_01260W_A, C2_01340W_A, C2_01420C_A, C2_01500W_A, C2_01510C_A, C2_01570W_A, C2_01690W_A, C2_01720C_A, C2_01730W_A, C2_01740C_A, C2_01820C_A, C2_01860C_A, C2_01960C_A, C2_02000W_A, C2_02040W_A, C2_02090W_A, C2_02110C_A, C2_02120W_A, C2_02170W_A, ZRT3, C2_02270C_A, C2_02280W_A,
C2_02310W_A, C2_02540W_A, C2_02630W_A, C2_02660W_A, C2_02710C_A, C2_02800W_A, C2_02820C_A, C2_02870W_A, C2_02960C_A, C2_03000C_A, C2_03130W_A, C2_03410W_A, C2_03420C_A, C2_03450W_A, C2_03460C_A, C2_03500W_A, C2_03550C_A, C2_03560C_A, C2_03700W_A, C2_03800C_A, C2_03830W_A, SMX2, C2_03890W_A, C2_03950W_A, C2_04100W_A,
C2_04120C_A, C2_04160W_A, C2_04170C_A, CWR1, TIF33, C2_04380C_A, C2_04400W_A, C2_04520C_A, C2_04700C_A, C2_04730W_A, C2_04740C_A, C2_04790C_A, C2_04820W_A, C2_04960C_A, C2_04990W_A, C2_05040C_A, C2_05060C_A, C2_05080C_A, C2_05160C_A, C2_05270W_A, C2_05290C_A, C2_05300C_A, C2_05410W_A, C2_05480C_A, C2_05490W_A,
C2_05510C_A, C2_05520W_A, SNP1, C2_05580W_A, C2_05670C_A, C2_05710C_A, C2_05750W_A, C2_05760C_A, C2_05800C_A, C2_05840W_A, C2_05850C_A, C2_05880W_A, C2_05960C_A, C2_06030W_A, C2_06080C_A, C2_06160W_A, C2_06200C_A, C2_06230W_A, C2_06260W_A, C2_06280C_A, C2_06440C_A, C2_06480W_A, C2_06520C_A, C2_06620W_A, C2_06650C_A,
C2_06660W_A, C2_06750C_A, C2_06770W_A, C2_06790W_A, C2_06800C_A, C2_06850W_A, C2_06920C_A, C2_06950C_A, C2_07000W_A, C2_07020C_A, C2_07030C_A, C2_07040W_A, C2_07080C_A, C2_07110C_A, C2_07180W_A, C2_07200W_A, C2_07360W_A, NAM8, C2_07540W_A, C2_07550W_A, C2_07680W_A, C2_07690W_A, C2_07800W_A, C2_07860W_A, C2_07870C_A,
C2_07910C_A, C2_07920W_A, C2_08320C_A, C2_08530C_A, C2_08540C_A, C2_08840W_A, C2_08900W_A, C2_09160W_A, C2_09180W_A, C2_09310C_A, PPR11, C2_09500W_A, C2_09510C_A, C2_09600C_A, C2_09610W_A, C2_09660W_A, C2_09780C_A, COE1, C2_09830C_A, C2_09920W_A, C2_10010C_A, PPR7, C2_10120W_A, C2_10200W_A, MET32,
C2_10720C_A, C2_10740C_A, ORC2, C2_10810W_A, C2_10820C_A, C3_00170C_A, C3_00270C_A, C3_00300W_A, C3_00310C_A, C3_00340W_A, C3_00380C_A, C3_00410C_A, C3_00420W_A, C3_00450C_A, C3_00470W_A, C3_00530C_A, C3_00570C_A, C3_00590W_A, C3_00610W_A, C3_00660W_A, C3_00790W_A, C3_00840C_A, C3_00950C_A, NDU1, C3_01150C_A,
C3_01170W_A, C3_01190C_A, C3_01310W_A, C3_01430W_A, C3_01520C_A, C3_01560W_A, C3_01570W_A, C3_01610W_A, SCM3, C3_01850W_A, C3_01900C_A, C3_01940C_A, C3_01950C_A, C3_02020W_A, C3_02030W_A, C3_02090C_A, C3_02180C_A, C3_02190C_A, C3_02210C_A, PET111, STH1, YSY6, C3_02580C_A, C3_02670W_A, C3_02760C_A,
C3_02840W_A, C3_02850C_A, C3_03070W_A, C3_03130C_A, C3_03160C_A, C3_03190C_A, C3_03200C_A, C3_03260W_A, C3_03310C_A, C3_03330C_A, C3_03340C_A, C3_03440C_A, C3_03540W_A, C3_03560W_A, C3_03670W_A, C3_03680W_A, C3_03820C_A, C3_03830W_A, C3_03840C_A, C3_03860W_A, C3_04120C_A, C3_04230W_A, C3_04370C_A, SNU13, C3_04420W_A,
C3_04510W_A, C3_04540C_A, C3_04620C_A, C3_04650W_A, C3_04740C_A, C3_04790W_A, C3_05010C_A, C3_05120C_A, C3_05140C_A, C3_05160C_A, C3_05320W_A, C3_05400C_A, C3_05440C_A, C3_05460W_A, C3_05790C_A, C3_05800W_A, C3_05860C_A, C3_05940C_A, C3_05950W_A, C3_06050C_A, C3_06140W_A, C3_06150W_A, C3_06160C_A, C3_06240C_A, C3_06260C_A,
C3_06370C_A, C3_06390W_A, C3_06410C_A, C3_06420C_A, C3_06530W_A, C3_06540C_A, C3_06600C_A, C3_06610W_A, C3_06630W_A, C3_06640W_A, C3_06690C_A, C3_06740W_A, C3_06750W_A, C3_06760W_A, C3_06800C_A, C3_06830C_A, IML3, C3_06920W_A, C3_06950W_A, C3_06970W_A, C3_07050W_A, C3_07110W_A, C3_07130W_A, C3_07140C_A, C3_07290W_A,
C3_07370W_A, C3_07390C_A, C3_07400W_A, C3_07420W_A, PRP19, C3_07550C_A, C3_07600W_A, C3_07650C_A, RAD4, C3_07670W_A, HIR3, C3_07690C_A, C3_07700W_A, C3_07800C_A, C4_00230W_A, C4_00330C_A, C4_00380W_A, C4_00460C_A, C4_00470C_A, C4_00490W_A, C4_00530C_A, C4_00690C_A, C4_00700C_A, C4_00710W_A, C4_00730C_A,
C4_00740W_A, C4_00750C_A, C4_00800W_A, C4_00810C_A, C4_00820W_A, C4_00880W_A, C4_00920C_A, C4_00940W_A, C4_01130C_A, C4_01140C_A, C4_01230C_A, C4_01460C_A, C4_01470W_A, C4_01500W_A, C4_01560C_A, C4_01660W_A, C4_01730C_A, C4_01820C_A, C4_01840C_A, C4_01910W_A, C4_01930C_A, C4_01990W_A, C4_02090C_A, C4_02170C_A, C4_02260C_A,
SLX4, C4_02700W_A, C4_02770C_A, C4_02780W_A, C4_02850W_A, C4_02880C_A, C4_02950C_A, C4_03040W_A, C4_03130W_A, C4_03140C_A, C4_03150W_A, C4_03190W_A, C4_03290W_A, C4_03320W_A, C4_03400W_A, C4_03410W_A, C4_03560W_A, C4_03700W_A, C4_03720C_A, C4_03730C_A, C4_03750C_A, C4_03770W_A, C4_03780C_A, C4_03830W_A, C4_03850W_A,
C4_03870C_A, C4_03960W_A, C4_03990C_A, C4_04090C_A, C4_04130W_A, C4_04200C_A, C4_04280C_A, C4_04300C_A, C4_04350W_A, C4_04390W_A, C4_04500C_A, C4_04600C_A, C4_04630C_A, C4_04650W_A, C4_04720W_A, C4_04810C_A, C4_04820C_A, C4_04870C_A, C4_04920W_A, C4_04930C_A, C4_04970C_A, C4_05010W_A, C4_05180C_A, C4_05230C_A, C4_05250W_A,
C4_05310W_A, C4_05340W_A, C4_05350W_A, C4_05360C_A, C4_05640C_A, C4_05650W_A, C4_05790W_A, C4_05820W_A, C4_05850C_A, C4_05860W_A, C4_05970W_A, C4_05980C_A, C4_06090C_A, C4_06170C_A, C4_06200W_A, C4_06240W_A, C4_06290W_A, SYF1, CCJ1, C4_06670W_A, C4_06680C_A, C4_06710W_A, C4_06790W_A, RVB1, C4_06840W_A,
C4_06850C_A, SEM1, C4_06940C_A, C4_06950W_A, C4_06960W_A, BRR2, C4_07130W_A, C4_07140W_A, C4_07150W_A, C5_00120W_A, C5_00130C_A, C5_00160W_A, C5_00170W_A, C5_00250C_A, C5_00260W_A, C5_00310C_A, C5_00320W_A, C5_00350C_A, C5_00400C_A, C5_00550C_A, C5_00610C_A, C5_00620W_A, C5_00780C_A, C5_00820W_A, C5_00840W_A,
C5_00920W_A, SET5, C5_01020C_A, C5_01050C_A, C5_01090C_A, C5_01110W_A, PPR4, C5_01170W_A, C5_01310W_A, C5_01430C_A, C5_01540W_A, C5_01550C_A, C5_01590W_A, C5_01610W_A, C5_01710C_A, C5_01730W_A, C5_01870W_A, C5_01900C_A, INP54, C5_01930W_A, RIB2, C5_01960C_A, C5_01980C_A, C5_02010C_A, C5_02020C_A,
C5_02070C_A, C5_02130W_A, C5_02140C_A, C5_02190C_A, C5_02280C_A, C5_02320C_A, C5_02350C_A, C5_02360C_A, BUD32, C5_02480W_A, C5_02590C_A, C5_02660C_A, C5_02730C_A, C5_02740W_A, C5_02780W_A, C5_02850W_A, C5_03000C_A, SNU66, C5_03100C_A, C5_03110C_A, C5_03170C_A, C5_03370C_A, LSM7, C5_03410C_A, C5_03440W_A,
C5_03470C_A, C5_03530C_A, C5_03550W_A, C5_03630C_A, C5_03640W_A, C5_03700C_A, C5_03780C_A, C5_03840W_A, C5_03850W_A, C5_03920C_A, C5_03930C_A, C5_03940C_A, C5_04120C_A, C5_04150C_A, C5_04290C_A, C5_04310W_A, C5_04330W_A, C5_04340W_A, C5_04350C_A, C5_04410C_A, C5_04530W_A, CSU57, C5_04610W_A, SPT4, C5_04710W_A,
C5_04720C_A, C5_04790C_A, C5_04840C_A, C5_04890C_A, C5_04900C_A, C5_04910W_A, C5_04990W_A, MSS2, C5_05140W_A, C5_05150C_A, C5_05250C_A, C5_05270C_A, C5_05340W_A, C5_05350W_A, RHT1, OCT1, C6_00380C_A, C6_00400C_A, C6_00430C_A, C6_00500C_A, C6_00520W_A, SME1, C6_00540W_A, C6_00550W_A, C6_00560W_A,
C6_00640C_A, C6_00690W_A, C6_00760W_A, C6_00770C_A, C6_00800C_A, C6_00920W_A, AEP1, C6_01040C_A, C6_01050W_A, C6_01080C_A, C6_01090C_A, C6_01120C_A, C6_01130W_A, C6_01200W_A, C6_01220C_A, C6_01340C_A, C6_01460C_A, C6_01470W_A, PMP1, C6_01550C_A, C6_01750C_A, C6_01780C_A, C6_01870C_A, C6_01880W_A, C6_01890C_A,
C6_01950C_A, C6_01960W_A, C6_01980C_A, C6_02090C_A, C6_02110W_A, C6_02230W_A, C6_02250W_A, C6_02280W_A, C6_02290C_A, C6_02350C_A, C6_02370C_A, C6_02380W_A, C6_02420W_A, C6_02460C_A, C6_02470W_A, C6_02480W_A, C6_02540C_A, C6_02680W_A, C6_02740W_A, C6_02810C_A, C6_02880W_A, C6_02900C_A, C6_02940C_A, C6_02960W_A, C6_03000C_A,
C6_03110C_A, C6_03130W_A, EMF1, C6_03210C_A, C6_03220W_A, C6_03390W_A, C6_03440W_A, C6_03550C_A, C6_03730C_A, C6_03800C_A, C6_03910C_A, C6_03950C_A, C6_03990C_A, C6_04050W_A, C6_04060W_A, C6_04240W_A, C6_04260C_A, C6_04320C_A, C6_04370W_A, C6_04420W_A, C6_04450W_A, C6_04510C_A, C6_04530C_A, C7_00140C_A, C7_00220W_A,
C7_00330C_A, C7_00490C_A, C7_00500W_A, C7_00600C_A, C7_00680W_A, C7_00840C_A, C7_01020C_A, C7_01030C_A, C7_01040C_A, C7_01050W_A, C7_01100C_A, C7_01160C_A, MDM12, C7_01190W_A, C7_01210C_A, C7_01270C_A, C7_01280C_A, C7_01350C_A, FMP28, QCE1, C7_01440W_A, SPC72, C7_01480W_A, C7_01570C_A, COE2,
C7_01600W_A, C7_01660C_A, C7_01720W_A, C7_01740C_A, MCP1, C7_01880C_A, C7_02110W_A, C7_02120C_A, C7_02160W_A, C7_02340C_A, C7_02350C_A, C7_02480W_A, C7_02540W_A, C7_02550C_A, C7_02560W_A, C7_02660C_A, C7_02670W_A, C7_02930C_A, C7_03000C_A, C7_03210W_A, C7_03270W_A, C7_03350C_A, C7_03380W_A, C7_03400C_A, C7_03480W_A,
C7_03500W_A, C7_03590C_A, SDD3, C7_03640C_A, C7_03650W_A, C7_03660C_A, C7_03990C_A, C7_04090C_A, ENV7, C7_04120W_A, C7_04140C_A, C7_04150W_A, C7_04200C_A, CAC2, CAG1, CAK1, CBK1, CCE1, CCT2, CCT3, CCT5, CCT7, CCW14, CDC11, CDC14,
CDC20, CDC23, CDC24, CDC27, CDC43, CDC46, CDC47, CDC60, CDC7, CDR1, CDR2, CEK1, CEK2, CEM1, CEX1, CFL11, CGT1, CHA1, CHO2, CHR1, CHS6, CHS7, CIC1, CKA2, CKS1,
CLG1, CLN3, CNB1, CNS1, COQ5, COX11, COX4, COX7, COX9, CPP1, CPR6, CRK1, CR_00010C_A, CR_00130C_A, CR_00370W_A, CR_00430C_A, CR_00460C_A, CR_00490W_A, CR_00570W_A, CR_00670C_A, CR_00710C_A, CR_00720W_A, CR_00840C_A, CR_00870C_A, CR_00880W_A,
CR_00890C_A, CR_00990W_A, PRP40, CR_01070W_A, CR_01100C_A, TAF10, CR_01180W_A, CR_01300W_A, NNF1, CR_01370C_A, CR_01380W_A, CR_01410C_A, CR_01420W_A, GPI15, CR_01440C_A, CR_01490C_A, CR_01550C_A, CR_01570W_A, CR_01600C_A, CR_01630C_A, PRP24, CR_01710W_A, CR_01780W_A, BIO4, CR_01950W_A,
CR_02030C_A, CR_02420W_A, CR_02550C_A, CR_02590C_A, NUE1, CR_02610C_A, CR_02620C_A, CR_02630C_A, CR_02690W_A, CR_02700W_A, CR_02770C_A, CR_02890C_A, CR_03020C_A, DOM34, CR_03080C_A, CR_03110W_A, CR_03160W_A, CR_03180W_A, CR_03200C_A, CR_03230W_A, CR_03320C_A, CR_03350C_A, CR_03400W_A, CR_03430W_A, CR_03460W_A,
CR_03540W_A, CR_03600C_A, CR_03660C_A, CR_03740C_A, CR_03760W_A, CR_03840C_A, CR_03930C_A, CR_03940W_A, CR_03950W_A, CR_03980W_A, CR_04020C_A, SEC63, CR_04140W_A, CR_04160C_A, CR_04270C_A, CR_04330W_A, CR_04370W_A, CR_04400W_A, CR_04410W_A, CR_04560C_A, CR_04580W_A, CR_04600W_A, CR_04650W_A, CR_04710W_A, CR_04730W_A,
CR_05010W_A, SAP155, CR_05140W_A, CR_05150W_A, CR_05160C_A, CR_05310W_A, CR_05330W_A, CR_05360C_A, CR_05550C_A, CR_05640C_A, CR_05700C_A, CR_05760C_A, CR_05800C_A, CR_05840W_A, CR_05910W_A, CR_05960W_A, CR_05970C_A, CR_06020W_A, CR_06040W_A, CR_06230W_A, CR_06330C_A, CR_06380C_A, CR_06430W_A, CR_06450W_A, CR_06520C_A,
CR_06530W_A, CR_06680C_A, SPC97, CR_06840W_A, CR_06850C_A, CR_06920W_A, ORC5, CR_06970C_A, CR_07030C_A, CR_07080W_A, CR_07200W_A, CR_07310W_A, CR_07320C_A, CR_07340C_A, CR_07350W_A, CR_07370W_A, FUN30, CR_07640C_A, CR_07670W_A, DBP6, CR_07760W_A, CR_07940W_A, CR_08110W_A, CR_08280W_A, CR_08330W_A,
CR_08440W_A, CR_08480C_A, CR_08500W_A, CR_08520C_A, UBC9, CR_08580C_A, CR_08590W_A, CR_08620C_A, CR_08930C_A, CR_08940W_A, CR_09050C_A, CR_09110C_A, CR_09230C_A, CR_09240C_A, CR_09310W_A, CR_09510C_A, CR_09530C_A, CR_09640C_A, CR_09660W_A, CR_09740W_A, CR_09800C_A, CR_10120C_A, CR_10140W_A, CR_10170C_A, CR_10180W_A,
CR_10260W_A, CR_10280W_A, CR_10290C_A, CR_10400W_A, CR_10410C_A, CR_10440W_A, CR_10470C_A, CR_10530W_A, CR_10630W_A, CR_10640W_A, CSM1, CR_10750C_A, CR_10760C_A, SMD1, CSI2, CSM3, CSR1, CTA2, CTA26, CTA6, CTA7, CTA8, CTF8, CTP1, CUP2,
CWC22, CWH41, CYC1, CYC3, CYP5, CYS3, CYT1, CYT2, DAD3, DAD4, DAL81, DAO2, DBF4, DBP2, DBP3, DBP5, DBP7, DBP8, DCC1, DCG1, DCR1, DDC1, DED81, DIE2, DIM1,
DIP2, DIT1, DOT6, DPB2, DPM1, DPM2, DPM3, DPP1, DQD1, DRG1, DRS1, DSL1, DTD2, DUN1, DUO1, DUR4, DUS4, EAF3, EAF6, ECE1, ECM1, ECM18, ECM39, ECM7, EDC3,
ELF1, ELP3, EMP24, EMP46, ENG1, ENP1, ENP2, ERB1, ERD1, ERF1, ERG12, ERG20, ERG8, ERP5, ERV25, ERV29, ERV46, ESC4, EXG2, EXM2, EXO1, FAD2, FAD3, FAL1, FAR1,
FAT1, FCA1, FCY21, FEN12, FET33, FGR15, FGR16, FGR23, FGR34, FGR39, FGR44, FGR6-1, FGR6-10, FGR6-3, FGR6-4, FHL1, FLC3, FLO9, FMT1, FOL1, FRS1, FRS2, FTH2, FUM12, FUR1,
FYV5, FZO1, GAP1, GAP5, GCD1, GCD11, GCD2, GCD6, GCD7, GCN2, GCN20, GCN3, GCN4, GCR3, GCV1, GCV2, GDA1, GDE1, GEA2, GIM5, GIT2, GLE2, GLN1, GLN4, GLY1,
GNA1, GOA1, GPA2, GPD1, GPD2, GPI1, GPI13, GPI7, GPX2, GRF10, GRP1, GRR1, GRX3, GUA1, GUK1, GVP36, GYP2, GYP5, GYP8, HAC1, HAK1, HAM1, HAS1, HAT1, HBR1,
HBR3, HCA4, HCH1, HEM3, HEM4, HET1, HEX3, HFL1, HFL2, HGC1, HGH1, HGT20, HIR1, HIS4, HIS5, HIS7, HIT1, HLJ1, HNT2, HOG1, HOM3, HOM6, HOS2, HPT1, HSP60,
HSP90, HST3, HSX11, HUT1, HYS2, IFM1, IHD2, ILS1, ILV6, IMG2, IMH3, IML1, IMP1, IMP2, IMP4, INO1, IPT1, IRA2, IRR1, IRS4, ISC1, ISW2, ISY1, JEM1, JIP5,
KAP120, KAR2, KAR3, KCH1, KCS1, KGD1, KIP3, KRE1, KRE30, KRE5, KRE6, KTI11, KTI12, LAB5, LAC1, LAS1, LEA1, LEU3, LHS1, LIG1, LMO1, LRG1, LSM6, LTP1, LTV1,
LYS14, LYS21, MAC1, MAM33, MAS1, MAS2, MCD1, MCD4, MCI4, MCM2, MCM3, MCM6, MCU1, MDJ1, MDJ2, MDL1, MDL2, MDM10, MEC3, MED1, MED10, MED14, MED16, MED17, MED18,
MED20, MED22, MED7, MED8, MED9, MEF2, MES1, MET13, MET16, MET2, MET28, MEU1, MEX67, MGM101, MIH1, MIR1, MIS12, MLC1, MLH1, MMS21, MMS22, MNN10, MNN14, MNN2, MNN23,
MNN26, MNT1, MNT2, MON2, C5_01700W_A, MPS1, MRE11, MRP17, MRP2, MRP20, MRP7, MRPL10, MRPL27, MRPL3, MRPL33, MRPL37, MRPL40, MRPL6, MRPL8, MRPS9, MRS2, MRS7, MRT4, MSB2, MSF1,
MSH3, MSH6, MSI3, MSK1, MSM1, MSS116, MSS4, MSS51, MST1, MSU1, MSW1, MTG1, MTG2, MTLA1, MTLA2, MTO1, MTR10, MTR2, MTW1, MUB1, MUP1, MYO1, NAM2, NAM7, NAN1,
NAR1, NCB2, NCE103, NCS2, NDH51, NEP1, NGG1, NHP2, NIP1, NIP7, NMA111, NMD3, NMD5, NMT1, NOC2, NOC4, NOG2, NOP14, NOP15, NOP4, NOP8, NOT3, NPR2, NRM1, NSA1,
NSA2, NTF2, NUC2, NUF2, NUO2, NUP188, NUP49, NUP60, NUP82, NUP84, NUP85, OBPA, OCA1, OCH1, OFD1, OPY2, ORC1, OST1, OYE23, PAM17, PAM18, PAN3, PAN6, PAP1, PBP2,
PBS2, PCL2, PDB1, PDC2, PDE2, PDR17, PEA2, PEL1, PET127, PET9, PGA34, PGA54, PGA6, PHA2, PHO113, PHO114, PHO13, PHO4, PHO81, PHO84, PHO91, PHR1, PIF1, PIKA, PLC1,
PMR1, PMT1, PMT2, PMT5, POL2, POL3, POL30, POL5, POM152, POP3, POP4, PPH3, PPT1, PPT2, PPZ1, PRO2, PRP22, PRP3, PRP39, PRP42, PRP45, PRP5, PRS1, PSF2, PSF3,
PSO2, PSY2, PTH1, PTR3, PUF3, PUS7, PUT3, PWP2, PYC2, QCR2, QCR7, QCR9, QDR1, RAC1, RAD18, RAD2, RAD50, RAD51, RAD53, RAD54, RAD59, RAM1, RAS1, RAT1, RAV2,
RFC3, RCL1, RCN1, RCY1, RDI1, REI1, RER2, REX2, REX3, RFA2, RFC1, RFC2, RFC4, RFC5, RFX1, RHD1, RHO3, RHR2, RIA1, RIC1, RIM2, RIO2, RIX7, RLI1, RMS1,
RMT2, RNA1, RNH35, ROD1, ROT1, RPA12, RPA135, RPA190, RPB11, RPB8, RPC10, RPC11, RPC19, RPC40, RPC53, RPD3, RPF1, RPF2, RPL10, RPL10A, RPL11, RPL14, RPL15A, RPL18, RPL2,
RPL20B, RPL21A, RPL23A, RPL24A, RPL25, RPL27A, RPL29, RPL30, RPL32, RPL35, RPL37B, RPL38, RPL39, RPL40B, RPL42, RPL43A, RPL5, RPL6, RPL9B, RPO26, RPO41, RPP1, RPP2A, RPS10, RPS13,
RPS15, RPS18, RPS19A, RPS20, RPS21, RPS21B, RPS22A, RPS23A, RPS25B, RPS28B, RPS3, RPS30, RPS42, RPS4A, RPS7A, RRN11, RRP15, RRP42, RRP6, RRP9, RRS1, RSM22, RTF1, RTT101, RTT109,
RVB2, SAM37, SAM4, SAM50, SAP2, SAP5, SAS10, SAS2, SCH9, SCP1, SCW11, SDA1, SDC1, SDH4, SDS22, SEC14, SEC15, SEC18, SEC22, SEC23, SEC27, SEC34, SEC5, SEC62, SEC72,
SEC8, SEN15, SEN2, SEO1, SER2, SET6, SFH5, SGD1, SGO1, SHA3, SHE3, SHM1, SHY1, SIR2, SKI3, SKI8, SKN1, SKN7, SLD5, SLF1, SLN1, SLP2, SLU7, SMC1, SMC2,
SMC3, SMC4, SMC5, SMC6, SMD2, SMM1, SMP3, SMX4, SNG3, SNM1, SNO1, SNP3, SNQ2, SNU114, SNZ1, SOF1, SOH1, SPB4, SPC2, SPC3, SPC34, SPC98, SPE1, SPE2, SPP1,
SRP40, SSA2, SSN3, SSU81, STE18, STE2, STE23, STE4, STI1, STN1, STR2, STT3, SUI2, SUT1, SUV3, SWD2, SWD3, SWI1, SYG1, TAF60, TAZ1, TBF1, TCP1, TEM1, TEN1,
TFB3, TFC4, THG1, THR1, TIF11, TIM10, TIM13, TIM17, TIM23, TIM50, TIM54, TIM8, TIM9, TIP20, TIP41, TLO1, TLO11, TLO4, TLO5, TLO7, TLO8, TLO9, TMA19, TOM20, TOM22,
TOM7, TPK1, TPO5, TPT1, TRM1, TRM2, TRM9, TRP2, TRP3, TRP4, TRP5, TRR1, TRS33, TRY2, TRY3, TRY6, TSC11, TSC2, TSR1, TSR2, TYE7, TYR1, UAP1, UBA2, UBA4,
UBI3, UBI4, ULP1, ULP3, UME1, URA4, URA5, URA7, URK1, USO1, UTP13, UTP15, UTP18, UTP21, UTP22, UTP4, UTP5, UTP8, UTP9, VAC7, VAS1, VPS15, VPS16, VPS23, VPS34,
VPS52, VRG4, WBP1, WOR1, WOR2, WRS1, XOG1, YAH1, YBL053, YBP1, YCS4, YDJ1, YHB5, YHM1, YIM1, YKT6, YMC1, YML6, YNK1, YOR1, YOX1, YPT7, YTM1, YVH1, YWP1,
ZCF17, ZCF20, ZCF28, ZCF3, ZCF31, ZCF35, ZPR1, ZRT2, ZSF1

RNA-seq analysis - WT vs TF Deletion (indirect evidence; PMID 41170998). Strain SN250. Condition: RNA-seq was performed under hyphal-inducing conditions. Strains were grown overnight in YPD at 30°C, then subjected to hyphal induction in RPMI 1640 supplemented with 10% bovine calf serum (BCS) at 37°C for 4 h. Genes negatively regulated (1732):
AAH1, AAP1, AAT22, ABD1, ADE4, ADH3, ADH4, VIP1, AGT1, AGC1, AGP2, AGP3, AHA1, AKR1, ALD5, ALK2, ALK6, ALK8, ALP1, ALR1, ALS5, ALS7, ALS9, ANP1, ANT1,
APL5, APN2, AQY1, ARF1, ARG11, ARG2, ARG8, ARG81, ARO10, ARO7, ARO80, ASG7, ATF1, ATG9, ATM1, ATO10, ATO5, ATO6, ATX1, AVT4, AXL1, BAS1, BAT21, BFA1, BIO2,
BMT3, BMT4, BMT6, BRF1, BTA1, BUD20, BUD22, BUD23, BUD5, BUR2, C1_00020C_A, C1_00030C_A, C1_00090W_A, C1_00100C_A, C1_00410C_A, C1_00520W_A, C1_00530C_A, C1_00540C_A, C1_00880W_A, TRI1, C1_00920W_A, C1_00970W_A, C1_01130W_A, C1_01150C_A, C1_01160C_A,
C1_01220C_A, C1_01610C_A, C1_01750W_A, C1_01820C_A, C1_02020W_A, C1_02030C_A, C1_02040C_A, C1_02090C_A, C1_02380C_A, C1_02390W_A, C1_02440C_A, C1_02450C_A, C1_02690C_A, C1_02720W_A, C1_02830W_A, C1_02850W_A, C1_02900C_A, ATG17, C1_03040W_A, C1_03180W_A, C1_03460C_A, C1_03470C_A, C1_03630W_A, C1_03830C_A, C1_03840W_A,
CIS308, IFD1, C1_04040C_A, C1_04120C_A, C1_04150C_A, C1_04160C_A, C1_04270C_A, C1_04340C_A, C1_04350C_A, C1_04460C_A, C1_04510W_A, C1_04530C_A, NEO1, C1_04710C_A, C1_04720W_A, C1_04800C_A, C1_04840C_A, C1_04850C_A, C1_04930C_A, C1_04940C_A, C1_04960C_A, C1_05100W_A, C1_05220C_A, C1_05330C_A, C1_05690C_A,
C1_05750C_A, C1_05800C_A, C1_05970W_A, C1_06000W_A, C1_06120C_A, C1_06220C_A, C1_06340W_A, C1_06350W_A, C1_06420C_A, C1_06430C_A, C1_06440C_A, C1_06480C_A, C1_06490C_A, C1_06510C_A, C1_06540C_A, C1_06560W_A, C1_06670W_A, C1_06750W_A, C1_06800W_A, C1_06820W_A, C1_06830W_A, C1_06870C_A, RTT102, C1_07090C_A, C1_07130C_A,
C1_07210C_A, C1_07320W_A, C1_07400C_A, C1_07450W_A, C1_07470C_A, C1_07480C_A, C1_07530W_A, C1_07570C_A, C1_07610C_A, C1_07640C_A, C1_07660W_A, C1_07790C_A, C1_07810C_A, C1_07860W_A, C1_07950C_A, C1_07960W_A, SFH1, C1_08240C_A, C1_08470W_A, C1_08630W_A, PRP11, C1_08710W_A, C1_08820C_A, C1_08830C_A, C1_08860C_A,
C1_08890C_A, PPR13, C1_08960W_A, C1_09110W_A, C1_09210C_A, C1_09240C_A, C1_09300C_A, C1_09310C_A, C1_09320C_A, C1_09330W_A, C1_09390W_A, C1_09440W_A, C1_09540W_A, C1_09550W_A, C1_09560C_A, C1_09610W_A, C1_09700W_A, C1_09710C_A, C1_09770W_A, C1_09790C_A, C1_09810W_A, C1_09910C_A, HNV1, C1_10060C_A, C1_10080W_A,
C1_10110W_A, C1_10130W_A, C1_10140C_A, C1_10240C_A, C1_10250C_A, C1_10440W_A, C1_10500W_A, C1_10570C_A, C1_10580C_A, C1_10590W_A, C1_10690W_A, C1_10710C_A, C1_10840C_A, C1_10910C_A, C1_10920W_A, C1_10950C_A, C1_10970W_A, C1_11000C_A, C1_11020W_A, C1_11050W_A, C1_11080W_A, C1_11100W_A, C1_11370C_A, C1_11410C_A, C1_11430W_A,
C1_11510C_A, C1_11560C_A, C1_11570W_A, C1_11610C_A, CIS312, C1_11760C_A, C1_11900C_A, C1_11930W_A, C1_11970C_A, CWP419, C1_12000C_A, C1_12040W_A, C1_12060C_A, C1_12070C_A, C1_12090C_A, C1_12350W_A, C1_12430W_A, C1_12440W_A, C1_12530C_A, C1_12630C_A, C1_12670C_A, C1_12690C_A, C1_12750C_A, C1_12760W_A, C1_12800W_A,
RIB7, C1_12900W_A, C1_12910W_A, C1_12920C_A, C1_12930C_A, C1_12950W_A, C1_12980W_A, C1_13130C_A, C1_13190W_A, C1_13240W_A, C1_13250W_A, C1_13260W_A, C1_13290W_A, C1_13380W_A, C1_13390W_A, C1_13430C_A, C1_13600W_A, C1_13720W_A, C1_13750C_A, C1_13770C_A, SMF13, ZMS1, C1_14030W_A, C1_14160W_A, C1_14270W_A,
C1_14320C_A, AEP3, C1_14630C_A, CIS301, C2_00060C_A, C2_00350W_A, C2_00410C_A, C2_00630C_A, C2_00650W_A, C2_00750W_A, C2_00810C_A, C2_00820W_A, C2_00840W_A, C2_00860C_A, C2_00890W_A, C2_00900W_A, C2_00920W_A, C2_01230W_A, C2_01240C_A, NRI1, C2_01570W_A, C2_01630W_A, C2_01750C_A, C2_01820C_A, C2_01860C_A,
C2_01870C_A, C2_01900C_A, C2_01960C_A, C2_02080W_A, C2_02090W_A, C2_02110C_A, C2_02130C_A, C2_02140C_A, C2_02220C_A, C2_02230C_A, C2_02260W_A, C2_02300W_A, C2_02360C_A, C2_02500W_A, C2_02520W_A, C2_02530W_A, C2_02550C_A, C2_02570W_A, C2_02580W_A, C2_02630W_A, BNA32, C2_02650C_A, C2_02700C_A, C2_02710C_A, C2_02750C_A,
C2_02790C_A, ERI1, C2_02910W_A, BNA31, C2_02960C_A, C2_03110W_A, C2_03150C_A, C2_03170W_A, C2_03290W_A, C2_03580W_A, MNN42, C2_03700W_A, MNN41, C2_03830W_A, C2_03910C_A, C2_03970W_A, C2_04090W_A, C2_04110W_A, C2_04120C_A, C2_04380C_A, CIS303, C2_04410W_A, C2_04520C_A, C2_04570W_A, C2_04700C_A,
C2_04730W_A, C2_04770W_A, C2_04780W_A, C2_04820W_A, C2_04830W_A, C2_04870C_A, C2_04960C_A, C2_05060C_A, C2_05080C_A, C2_05330C_A, C2_05490W_A, C2_05670C_A, C2_05840W_A, C2_05900W_A, C2_05910W_A, C2_05960C_A, C2_05980C_A, C2_05990C_A, C2_06040C_A, C2_06270W_A, C2_06400C_A, C2_06410W_A, C2_06440C_A, C2_06480W_A, C2_06520C_A,
C2_06530W_A, C2_06650C_A, C2_06660W_A, C2_06750C_A, C2_06800C_A, C2_06850W_A, C2_06890C_A, C2_06980W_A, C2_06990W_A, C2_07000W_A, C2_07020C_A, C2_07040W_A, HSH49, C2_07110C_A, C2_07200W_A, C2_07240C_A, C2_07250C_A, C2_07270W_A, C2_07280W_A, C2_07360W_A, C2_07410W_A, C2_07580W_A, C2_07740W_A, C2_07760W_A, C2_07840W_A,
C2_07920W_A, C2_08170W_A, C2_08180C_A, C2_08260W_A, C2_08460C_A, C2_08520C_A, C2_08530C_A, C2_08540C_A, C2_08580W_A, C2_08620W_A, C2_08630C_A, C2_08660C_A, C2_08700C_A, C2_08720W_A, C2_08910C_A, C2_08990C_A, C2_09000C_A, C2_09040W_A, C2_09160W_A, C2_09180W_A, C2_09280C_A, PPR11, C2_09500W_A, C2_09510C_A, C2_09560C_A,
C2_09570C_A, C2_09610W_A, C2_09620W_A, C2_09660W_A, C2_09850C_A, C2_09860C_A, C2_09880C_A, C2_10000C_A, C2_10070W_A, PPR7, UBP8, ECS1, MET32, C2_10300C_A, C2_10720C_A, C3_00050C_A, C3_00100W_A, C3_00160C_A, C3_00190W_A, C3_00300W_A, C3_00310C_A, C3_00380C_A, C3_00390W_A, C3_00400C_A, C3_00420W_A,
